Mycobacterium avium paratuberculosis within macrophage
Development of a novel oral vaccine against Mycobacterium avium paratuberculosis and Johne disease. C Johnston, et al. Bioeng Bugs. 2010 May-Jun;1(3):155-163. PMC3026420, F1

Mycobacterium avium paratuberculosis within macrophage. MAP infects by passing the mucosal barrier, preferentially via M cells, and after which it is engulfed by subepithelial macrophage (A). A number of MAP bacilli are degraded within the phagosome (B) and stimulate CD4+ immune responses via antigen presentation through the MHC class II pathway. (C) Alternatively MAP evades destruction within phagosome, through inhibition of normal killing mechanisms, and proliferates. (D) Secreted MAP proteins may pass from the phagosome to the cytosol and be subsequently available for presentation to CD8+ immune responses via the MHC class I pathway. Survival and proliferation within macrophage is a vital element in the virulence of paratuberculosis.

Text mining of the figure suggests these Homo sapiens genes: CD8A, CD8B, CD4
